Canonical and noncanonical inflammasomes
Inflammasome and Autophagy Regulation: A Two-way Street. Sun Qian, et al. Mol Med. 2017;23:188-195. PMC5588408, F1

Canonical and noncanonical inflammasomes. A typical inflammasome contains a sensor protein belonging to either the NLR or ALR family of pattern recognition receptors, an adaptor protein ASC and pro-caspase-1. NAIP-NLRC4 is activated by bacterial flagellin and type III secretion system proteins, NLRP1 is activated by lethal toxin and muramyl dipeptide, AIM2 is activated by cytosolic dsDNA and NLRP3 is activated by a variety of activators including ATP, uric acid, alum, β-amyloid, MSU and nigericin. Activation of these inflammasome complexes results in proteolytic cleavage of zymogen pro-caspase-1 into its enzymatically active form, which then leads to maturation of proinflammatory cytokines IL-1β and IL-18. In the noncanonical inflammasome pathway, pro-caspase-11 expression is induced by a variety of Toll-like receptor ligands, or via type I interferon signaling. Caspase-11 is self-oligomerized and activated by cytosolic LPS, which subsequently leads to caspase-1 activation, as well as gasdermin D–mediated pyroptotic cell death in macrophages.

Candidate Homo sapiens genes, from OCR of the figure and alias matching: IFNAR1, NLRP1, AIM2, NLRP3, NEK7, NAIP, NLRC4, IL1B, IL16
